Differential effects of Losartan and Atorvastatin in partial and full thickness burn wounds
Differential effects of Losartan and Atorvastatin in partial and full thickness burn wounds. Johanneke J. Akershoek, et al. PLoS One. 2017;12(6):e0179350. PMC5470692, Fig 1

Fig 1A. Role of RAS in fibrosis. AngII is a biologically active component of the RAS which is able to induce several pro-fibrotic actions upon activation of AT1. AngII has been shown to enhance keratinocyte and fibroblast migration and fibroblast proliferation. Furthermore, downstream signaling of the AT1 leads to increased production of TGF-β1 and extracellular matrix (ECM) components and seems to play a role in transdifferentiation of fibroblasts into myofibroblasts. In addition, AT1 activation induces inflammation by upregulation of several inflammatory cytokines, chemokines and growth factors [–]. Fig 1B. Pleitropic effects of statins. Besides their role in reducing cholesterol levels Statins have been shown to exert several pleiotropic effects. The different actions of statins are mediated by different routes in which the Peroxisome proliferator-activated receptors and the Rho/ROCK pathway play an important role. Statins were shown to reduce the AngII receptor AT1 (fig 1A), modulate the immune reaction and reduce the inflammation. In addition they reduce oxidative stress and improve endothelial cell function [, , , ]. ACE, Angiotensin Converting Enzyme; AngII, Angiotensin II; AT1, Angiotensin 1 receptor; AT2, Angiotensin 2 receptor; IL-6, Interleukin 6; ROS, Reactive Oxygen Species; TGF-β1, Transforming Growth Factor-1; TNF-α, Tumor Necrosis Factor-alpha.

Possible Homo sapiens genes, matched automatically to the figure's text: TNF, IL1B, IL1A, TGFB1, ACE, IL6
